Compound: Athamantin
KEGG compound C09123

Properties
* Formula: C24H30O7
* Exact mass: 430.1992
* Mol weight: 430.49

Classification
* Phytochemical compounds > Phenylpropanoids > Coumarins > Furanocoumarins

Cross-references
* CAS: 1892-56-4
* PubChem: 11315
* ChEBI: 2905
* KNApSAcK: C00002452
* J-GLOBAL: J14.366I
